Protoporphyrin-IX biosynthesis in Vesicomyosocius okutanii subsp. Calyptogena okutanii (strain HA)

Class: Porphyrin-containing compound metabolism

Sub-pathway: 5-aminolevulinate from L-glutamyl-tRNA(Glu)
Step 1 of 2: Glutamyl-tRNA reductase, gene hemA (COSY_0675), UniProt A5CW97, EC 1.2.1.70
  (S)-4-amino-5-oxopentanoate + tRNA(Glu) + NADP(+) = L-glutamyl-tRNA(Glu) + NADPH + H(+) [RHEA:12344]
  Evidence for the pathway: by sequence model
Step 2 of 2: Glutamate-1-semialdehyde 2,1-aminomutase, gene hemL (COSY_0216), UniProt A5CXH8, EC 5.4.3.8
  (S)-4-amino-5-oxopentanoate = 5-aminolevulinate [RHEA:14265]
  Cofactors: pyridoxal 5'-phosphate
  Location: Cytoplasm
  Evidence for the pathway: by sequence model

Sub-pathway: coproporphyrinogen-III from 5-aminolevulinate
Step 2 of 4: Porphobilinogen deaminase, gene hemC (COSY_0712), UniProt A5CW34, EC 2.5.1.61
  4 porphobilinogen + H2O = hydroxymethylbilane + 4 NH4(+) [RHEA:13185]
  Cofactors: dipyrromethane
  Evidence for the pathway: by sequence model
Step 4 of 4: Uroporphyrinogen decarboxylase, gene hemE (COSY_0928), UniProt A5CVK5, EC 4.1.1.37
  uroporphyrinogen III + 4 H(+) = coproporphyrinogen III + 4 CO2 [RHEA:19865]
  Location: Cytoplasm
  Function: Catalyzes the decarboxylation of four acetate groups of uroporphyrinogen-III to yield coproporphyrinogen-III.
  Evidence for the pathway: by sequence model
